Left side:
- butanoyl-CoA [butyryl-CoA(4−)]: CHEBI:57371; formula C25H38N7O17P3S, charge -4; SMILES CCCC(=O)SCCNC(=O)CCNC(=O)[C@H](O)C(C)(C)COP(=O)([O-])OP(=O)([O-])OC[C@H]1O[C@@H](n2cnc3c(N)ncnc32)[C@H](O)[C@@H]1OP(=O)([O-])[O-]
- H2O [water]: CHEBI:15377; formula H2O, charge 0; SMILES O
Right side:
- butanoate [butyrate]: CHEBI:17968; formula C4H7O2, charge -1; SMILES CCCC(=O)[O-]
- CoA [coenzyme A(4−)]: CHEBI:57287; formula C21H32N7O16P3S, charge -4; SMILES CC(C)(COP(=O)([O-])OP(=O)([O-])OC[C@H]1O[C@@H](n2cnc3c(N)ncnc32)[C@H](O)[C@@H]1OP(=O)([O-])[O-])[C@@H](O)C(=O)NCCC(=O)NCCS
- H(+) [hydron]: CHEBI:15378; formula H, charge 1; SMILES [H+]
Reaction SMILES (left to right): CCCC(=O)SCCNC(=O)CCNC(=O)[C@H](O)C(C)(C)COP(=O)([O-])OP(=O)([O-])OC[C@H]1O[C@@H](N2C=NC3=C2N=CN=C3N)[C@H](O)[C@@H]1OP(=O)([O-])[O-].[H]O[H]>>CCCC(=O)[O-].CC(C)(COP(=O)([O-])OP(=O)([O-])OC[C@H]1O[C@@H](N2C=NC3=C2N=CN=C3N)[C@H](O)[C@@H]1OP(=O)([O-])[O-])[C@@H](O)C(=O)NCCC(=O)NCCS.[H+]
Status: approved, chemically balanced.

Enzymes curated in Swiss-Prot (22 proteins, 8 organisms):
- Escherichia coli (strain K12): tesB, Acyl-CoA thioesterase 2 (P0AGG2; physiological direction left-to-right; experimental; PMID:20547355, PMID:24271180)
- Homo sapiens (Human): ACOT8, Acyl-coenzyme A thioesterase 8 (O14734; physiological direction left-to-right; experimental; PMID:10944470, PMID:9299485); ACAA2, 3-ketoacyl-CoA thiolase, mitochondrial (P42765; physiological direction left-to-right; experimental; PMID:25478839); ACOT11, Acyl-coenzyme A thioesterase 11 (Q8WXI4; physiological direction left-to-right; experimental; PMID:22897136); ACOT12, Acetyl-coenzyme A thioesterase (Q8WYK0; physiological direction left-to-right; by similarity); ACOT13, Acyl-coenzyme A thioesterase 13 (Q9NPJ3; physiological direction left-to-right; experimental; PMID:19170545); ACOT9, Acyl-coenzyme A thioesterase 9, mitochondrial (Q9Y305; physiological direction left-to-right; by similarity)
- Humulus lupulus (European hop): TE4, Acyl-coenzyme A thioesterase 4, mitochondrial (S4TF94; physiological direction left-to-right; experimental; PMID:23300257)
- Mus musculus (Mouse): Acot8, Acyl-coenzyme A thioesterase 8 (P58137; physiological direction left-to-right; experimental; PMID:11673457); Acaa2, 3-ketoacyl-CoA thiolase, mitochondrial (Q8BWT1; physiological direction left-to-right; by similarity); Acot11, Acyl-coenzyme A thioesterase 11 (Q8VHQ9; physiological direction left-to-right; by similarity); Acot13, Acyl-coenzyme A thioesterase 13 (Q9CQR4; physiological direction left-to-right; by similarity); Acot12, Acetyl-coenzyme A thioesterase (Q9DBK0; physiological direction left-to-right; by similarity); Acot9, Acyl-coenzyme A thioesterase 9, mitochondrial (Q9R0X4; physiological direction left-to-right; experimental; PMID:23864032)
- Rattus norvegicus (Rat): Acaa2, 3-ketoacyl-CoA thiolase, mitochondrial (P13437; physiological direction left-to-right; experimental; PMID:16476568); Acot8, Acyl-coenzyme A thioesterase 8 (Q8VHK0; physiological direction left-to-right; experimental; PMID:11785945); Acot12, Acetyl-coenzyme A thioesterase (Q99NB7; physiological direction left-to-right; experimental; PMID:11322891)
- Bos taurus (Bovine): ACOT9, Acyl-coenzyme A thioesterase 9, mitochondrial (Q3SWX2; physiological direction left-to-right; by similarity); ACAA2, 3-ketoacyl-CoA thiolase, mitochondrial (Q3T0R7; physiological direction left-to-right; by similarity)
- Escherichia coli O157:H7: tesB, Acyl-CoA thioesterase 2 (P0AGG3; physiological direction left-to-right; by similarity)
- Pongo abelii (Sumatran orangutan) (Pongo pygmaeus abelii): ACOT13, Acyl-coenzyme A thioesterase 13 (Q5R833; physiological direction left-to-right; by similarity); ACAA2, 3-ketoacyl-CoA thiolase, mitochondrial (Q5RES5; physiological direction left-to-right; by similarity)

Literature: PMID:22897136, PMID:20547355, PMID:11785945, PMID:23300257, PMID:11673457

These participants make up RHEA:40111: butanoyl-CoA + H2O = butanoate + CoA + H(+)
Gene Ontology function: GO:0141126 short-chain fatty acyl-CoA hydrolase activity
Specific form of: a short-chain fatty acyl-CoA + H2O = a short-chain fatty acid + CoA + H(+) (RHEA:68180)
